Organism: Homo sapiens
Type: transporter
EC: 7.6.2.-, 7.6.2.3, 7.6.2.2
Location: Cell membrane; Multi-pass membrane protein
General function: Involved in ATP binding
Specific function: Mediates export of organic anions and drugs from the cytoplasm. Mediates ATP-dependent transport of glutathione and glutathione conjugates, leukotriene C4, estradiol-17-beta-o- glucuronide, methotrexate, antiviral drugs and other xenobiotics. Confers resistance to anticancer drugs. Hydrolyzes ATP with low efficiency
Domains: ABC_tran (PF00005), ABC_membrane (PF00664)

Associated metabolites
Leukotriene C4; Glutathione (PMID 9188796, 10917554, 8640791, 16539673); Erythromycin (PMID 10817732); Indinavir (PMID 12218384); Grepafloxacin (PMID 10991972); Progesterone (PMID 10329417); Zoledronate (PMID 16458542); Epirubicin (PMID 12657726, 12867490, 9281595); Ritonavir (PMID 11745741, 12218384); Vincristine (PMID 8621644, 12657726, 12867490, 9058594, 10188979, 9281595); Methotrexate (PMID 9188796, 11585759, 12731885); Vinblastine (PMID 11323161, 8621644, 11834888, 16458542); 4'-Hydroxydiclofenac (PMID 12835412); O-Desmethylverapamil (D-702) (PMID 16384552); Fluorescein (PMID 11409873); Daunorubicin (PMID 8621644, 9188796, 9647783, 12657726, 12867490, 7945406, 16830181, 9281595, 19944162, 10188979, 10708754, 10729360, 10917553, 10917554); Amprenavir (PMID 12218384); Lamivudine (PMID 12218384); Irinotecan (PMID 10220571); Etoposide (PMID 9188796, 11901101, 12657726, 12867490, 9281595, 19725578); Mifepristone (PMID 10329417); Dactinomycin (PMID 7585598); Doxorubicin (PMID 8621644, 12657726, 12765240, 12867490, 9281595, 19725578, 19255759, 19390592); Glyburide (PMID 11159731, 16460798); Probenecid (PMID 14511674, 11880368, 10329417, 10727523, 10363967, 10419897, 10500791, 10917554, 11118294); Rifampin (PMID 10408915); Atazanavir (PMID 19918100, 16044020); Rosuvastatin (PMID 19940267); Sulfinpyrazone (PMID 10917554, 9685354, 10727523, 15044619, 9885294, 11752352); Ofloxacin (PMID 10817732); Idarubicin (PMID 9188796); Mitoxantrone (PMID 16434618, 11454692); Paclitaxel (PMID 9188796); Saquinavir (PMID 12384350); Colchicine (PMID 9281595); Genistein (PMID 12373300, 12532374, 14511674, 8980395); Cholic acid (PMID 12235261); Taurocholic acid (PMID 12235261, 9188796)

Pathways
Acetaminophen Metabolism Pathway (SMP00640); Docetaxel Action Pathway (SMP00435); Doxorubicin Metabolism Pathway (SMP00650); Irinotecan Action Pathway (SMP00433); Irinotecan Metabolism Pathway (SMP00600); Lamivudine Metabolism Pathway (SMP00649); Paclitaxel Action Pathway (SMP00434); Vinblastine Action Pathway (SMP00436); Vincristine Action Pathway (SMP00437); Vindesine Action Pathway (SMP00438); Vinorelbine Action Pathway (SMP00439)

Gene Ontology
Component: cell part; membrane part; intrinsic to membrane; integral to membrane
Function: hydrolase activity, acting on acid anhydrides, in phosphorus-containing anhydrides; pyrophosphatase activity; nucleoside-triphosphatase activity; transmembrane transporter activity; atpase activity; active transmembrane transporter activity; primary active transmembrane transporter activity; p-p-bond-hydrolysis-driven transmembrane transporter activity; atpase activity, coupled to transmembrane movement of substances; binding; nucleotide binding; catalytic activity; hydrolase activity; nucleoside binding; purine nucleoside binding; adenyl nucleotide binding; adenyl ribonucleotide binding; atp binding; hydrolase activity, acting on acid anhydrides; transporter activity
Process: establishment of localization; transport; transmembrane transport

References
PMID 19690332, PMID 18691976, PMID 19369195, PMID 19413330, PMID 15616553, PMID 18987736, PMID 10493829, PMID 11266082, PMID 1360704, PMID 8098549, PMID 9344662, PMID 9295302, PMID 9334225, PMID 9485377, PMID 10064732, PMID 11114332, PMID 11469806, PMID 11278867, PMID 11278596, PMID 15208328, PMID 15260484, PMID 16230346, PMID 16697012, PMID 10835642, PMID 10811882, PMID 11721885, PMID 11139250

Protein: Multidrug resistance-associated protein 1 (gene ABCC1, UniProt P33527, HMDBP01858, locus 16p13.1); also called ATP-binding cassette sub-family C member 1, LTC4 transporter, Leukotriene C(4) transporter